Target: TMEM237
Organism: Homo sapiens
Identifier: Q96Q45
Protein name: Transmembrane protein 237

Regulation collected from pathway and interaction resources:
- AR (Androgen receptor) regulates transcription of TMEM237 [HTRIdb; PMID 20610535]
- Binding partners, no direction known: INSIG2 [HuRI, IntAct; PMID 32296183]; TMEM107 [HINT, HuRI; PMID 26595381]

Intercellular roles and location: intracellular, transmembrane